# Vitamin D metabolism

Organism: Homo sapiens
Source: MitoCarta3.0 (Rath et al. 2021, PMID:33174596)

Members (4):
- FDX1 (ferredoxin 1): (matrix)
- CYP27B1 (cytochrome P450 family 27 subfamily B member 1): (inner membrane)
- CYP24A1 (cytochrome P450 family 24 subfamily A member 1): (inner membrane)
- FDXR (ferredoxin reductase): (matrix)

Parent terms: is a Vitamin metabolism
